Serine hydroxymethyltransferase, mitochondrial (gene SHMT2, UniProt Q3SZ20, BMDBP00083)

Organism: Bos taurus
Type: enzyme
EC: 2.1.2.1
General function: Amino acid transport and metabolism
Specific function: Catalyzes the cleavage of serine to glycine accompanied with the production of 5,10-methylenetetrahydrofolate, an essential intermediate for purine biosynthesis. Serine provides the major source of folate one-carbon in cells by catalyzing the transfer of one carbon from serine to tetrahydrofolate. Contributes to the de novo mitochondrial thymidylate biosynthesis pathway via its role in glycine and tetrahydrofolate metabolism: thymidylate biosynthesis is required to prevent uracil accumulation in mtDNA. Also required for mitochondrial translation by producing 5,10-methylenetetrahydrofolate; 5,10-methylenetetrahydrofolate providing methyl donors to produce the taurinomethyluridine base at the wobble position of some mitochondrial tRNAs. Associates with mitochondrial DNA. In addition to its role in mitochondria, also plays a role in the deubiquitination of target proteins as component of the BRISC complex: required for IFNAR1 deubiquitination by the BRISC complex.

Reactions
5,10-Methylene-THF + Glycine + Water <=> Tetrahydrofolic acid + L-Serine

Pathways
Glycine and Serine Metabolism (SMP0087245); One-carbon metabolism; Tetrahydrofolate interconversion

Associated metabolites
Glycine; L-Serine; Pyridoxal 5'-phosphate; 5,10-Methylene-THF; Tetrahydrofolic acid